CPS 49
Homo sapiens, Comparative Toxicogenomics Database, MeSH C494622

CPS 49 results in increased phosphorylation of protein:
- AKT1, MAPK1, MAPK14, MAPK3 (PMID 15858615)

CPS 49 results in decreased phosphorylation of protein:
- AKT1, STAT3 (PMID 15858615)

CPS 49 results in increased cleavage of protein:
- CASP8, PARP1 (PMID 15858615)

CPS 49 results in decreased secretion of protein:
- IL6, VEGFA (PMID 15858615)

CPS 49 results in decreased expression of protein:
- MCL1, XIAP (PMID 15858615)
